SBML model, repository sybila/biodivine-boolean-models: Differentiation of T lymphocytes (part 1 of 2)

Publication: PMID 23743337

There is a vast amount of molecular information regarding the differentiation of T lymphocytes, in particular regarding in vitro experimental treatments that modify their differentiation process. This publicly available information was used to infer the regulatory network that controls the differentiation of T lymphocytes into CD4+ and CD8+ cells. Hereby we present a network that consists of 50 nodes and 97 regulatory interactions, representing the main signaling circuits established among molecules and molecular complexes regulating the differentiation of T cells. The network was converted into a continuous dynamical system in the form of a set of coupled ordinary differential equations, and its dynamical behavior was studied. With the aid of numerical methods, nine fixed point attractors were found for the dynamical system. These attractors correspond to the activation patterns observed experimentally for the following cell types: CD4?CD8?, CD4+CD8+, CD4+ naive, Th1, Th2, Th17, Treg, CD8+ naive, and CTL. Furthermore, the model is able to describe the differentiation process from the precursor CD4?CD8? to any of the effector types due to a specific series of extracellular signals.

Compartments: extracellular; cytosol

Species
- TCR [extracellular]: symbol S_4; fixed
- IL7 [extracellular]: symbol S_5; fixed
- IL18 [extracellular]: symbol S_10; fixed
- IL2 [extracellular]: symbol S_12; fixed
- IL12 [extracellular]: symbol S_13; fixed
- IL23 [extracellular]: symbol S_14; fixed
- IL27 [extracellular]: symbol S_15; fixed
- Dll1 [extracellular]: symbol S_23; fixed
- IFNB [extracellular]: symbol S_35; fixed
- Tbet [cytosol]: symbol S_1; initial 0; levels 0-1. T-box expressed in T cells T-box 21 (TBX21) UniProt Accession ID: Q9UL17
- STAT4 [cytosol]: symbol S_2; initial 0; levels 0-1. Signal transducer and activator of transcription 4 [Homo sapiens(human)]
- GATA3 [cytosol]: symbol S_3; initial 0; levels 0-1. GATA binding protein 3 [Homo sapiens(human)] UniProt Accession ID: P23771
- Eomes [cytosol]: symbol S_6; initial 0; levels 0-1. Eomesodermin [Homo sapiens (human)]
- IL2R [cytosol]: symbol S_7; initial 0; levels 0-1. Interleukin 2 receptor [Homo sapiens (human)]
- SMAD2 [cytosol]: symbol S_8; initial 0; levels 0-1. SMAD family member 2 [Homo sapiens (human)]
- IL27R [cytosol]: symbol S_9; initial 0; levels 0-1. Interleukin 27 receptor, alpha [Homo sapiens(human)]
- TGFBR [cytosol]: symbol S_11; initial 0; levels 0-1. Transforming growth factor, beta receptor 1 [Homo sapiens (human)]
- STAT1 [cytosol]: symbol S_16; initial 0; levels 0-1. Signal transducer and activator of transcription 1 Uniport ID: P42224 Gene Name: STAT1
- STAT6 [cytosol]: symbol S_17; initial 0; levels 0-1. Signal transducer and activator of transcription 6, interleukin-4 induced [Homo sapiens(human)]
- Foxp3 [cytosol]: symbol S_18; initial 0; levels 0-1. Forkhead box P3 [Homo sapiens (human)]
- SOCS [cytosol]: symbol S_19; initial 0; levels 0-1. Cytokine inducible SH2-containing protein [Homo sapiens (human)]
- STAT3 [cytosol]: symbol S_20; initial 0; levels 0-1. signal transducer and activator of transcription 3 (acute-phase response factor) (STAT3) UniProt Accession ID: P40763 Gene Name: STAT3 Gene ID: 6774 signal tra
- RORgt [cytosol]: symbol S_21; initial 0; levels 0-1. RAR-related orphan receptor C [Homo sapiens (human)]
- NFAT [cytosol]: symbol S_22; initial 0; levels 0-1. nuclear factor of activated T-cells, cytoplasmic, calcineurin-dependent (NFAT homolog)
- IL12R [cytosol]: symbol S_24; initial 0; levels 0-1. Interleukin 12 receptor, beta 1 [Homo sapiens(human)]
- ThPOK [cytosol]: symbol S_25; initial 0; levels 0-1. Zinc finger and BTB domain containing 7B [Homo sapiens(human)]
- IRAK [cytosol]: symbol S_26; initial 0; levels 0-1. Interleukin-1 receptor-associated kinase 1 [Homo sapiens (human)]
- IL7R [cytosol]: symbol S_27; initial 0; levels 0-1. Interleukin 7 receptor [Homo sapiens(human)]
- IL23R [cytosol]: symbol S_28; initial 0; levels 0-1. Interleukin 23receptor [Homo sapiens (human)]
- STAT5 [cytosol]: symbol S_29; initial 0; levels 0-1. Signal transducer and activator of transcription 5 Gene Name: STAT5 Gene ID: 100135887 The term "stat5" is typically inclusive of the two
- IFNBR [cytosol]: symbol S_30; initial 0; levels 0-1. Interferon (alpha, beta and omega) receptor 1 [Homo sapiens (human)]
- IL18R [cytosol]: symbol S_31; initial 0; levels 0-1. Interleukin 18receptor 1 [Homo sapiens (human)]
- IL10R [cytosol]: symbol S_32; initial 0; levels 0-1. Interleukin 10 receptor, alpha [Homo sapiens
- IL17 [cytosol]: symbol S_33; initial 0; levels 0-1. Interleukin 17A [Homo sapiens(human)]
- Gzmb [cytosol]: symbol S_34; initial 0; levels 0-1. Granzyme B (granzyme 2, cytotoxic T-lymphocyte-associated serine esterase 1) [Homo sapiens (human)]
- CD4 [cytosol]: symbol S_36; initial 0; levels 0-1. T-cell surface glycoprotein CD4 UniProt ID: P01730
- IL6 [cytosol]: symbol S_37; initial 0; levels 0-1. Interleukin 6 (interferon, beta 2) [Homo sapiens(human)]